FGF12: innate immunity interactions
Curated in InnateDB. Organism: Homo sapiens.

- APP interacts with FGF12 (physical association). protein array, PMID 21832049
- Phosphorylation of FGF12 by SRPK2 (phosphorylation reaction; SRPK2 as enzyme, FGF12 as enzyme target). protein kinase assay, PMID 23602568
- Phosphorylation of FGF12 by SRPK1 (phosphorylation reaction; SRPK1 as enzyme, FGF12 as enzyme target). protein kinase assay, PMID 23602568